Left side:
- UTP [UTP(4−)] (inside): CHEBI:46398; formula C9H11N2O15P3, charge -4; SMILES O=c1ccn([C@@H]2O[C@H](COP(=O)([O-])OP(=O)([O-])OP(=O)([O-])[O-])[C@@H](O)[C@H]2O)c(=O)[nH]1
- GTP [GTP(4−)] (outside): CHEBI:37565; formula C10H12N5O14P3, charge -4; SMILES Nc1nc2c(ncn2[C@@H]2O[C@H](COP(=O)([O-])OP(=O)([O-])OP(=O)([O-])[O-])[C@@H](O)[C@H]2O)c(=O)[nH]1
Right side:
- UTP [UTP(4−)] (outside): CHEBI:46398; formula C9H11N2O15P3, charge -4; SMILES O=c1ccn([C@@H]2O[C@H](COP(=O)([O-])OP(=O)([O-])OP(=O)([O-])[O-])[C@@H](O)[C@H]2O)c(=O)[nH]1
- GTP [GTP(4−)] (inside): CHEBI:37565; formula C10H12N5O14P3, charge -4; SMILES Nc1nc2c(ncn2[C@@H]2O[C@H](COP(=O)([O-])OP(=O)([O-])OP(=O)([O-])[O-])[C@@H](O)[C@H]2O)c(=O)[nH]1
Reaction SMILES (left to right): O=C1C=CN([C@@H]2O[C@H](COP(=O)([O-])OP(=O)([O-])OP(=O)([O-])[O-])[C@@H](O)[C@H]2O)C(=O)N1.NC1=NC2=C(N=CN2[C@@H]2O[C@H](COP(=O)([O-])OP(=O)([O-])OP(=O)([O-])[O-])[C@@H](O)[C@H]2O)C(=O)N1>>O=C1C=CN([C@@H]2O[C@H](COP(=O)([O-])OP(=O)([O-])OP(=O)([O-])[O-])[C@@H](O)[C@H]2O)C(=O)N1.NC1=NC2=C(N=CN2[C@@H]2O[C@H](COP(=O)([O-])OP(=O)([O-])OP(=O)([O-])[O-])[C@@H](O)[C@H]2O)C(=O)N1
Status: approved, transport across a membrane, chemically balanced.

Enzymes curated in Swiss-Prot (3 proteins, 3 organisms):
- Homo sapiens (Human): SLC25A33, Solute carrier family 25 member 33 (Q9BSK2; experimental; PMID:25320081)
- Bos taurus (Bovine): SLC25A33, Solute carrier family 25 member 33 (Q1LZB3; by similarity)
- Mus musculus (Mouse): Slc25a33, Solute carrier family 25 member 33 (Q3TZX3; by similarity)

Literature: PMID:25320081

These participants make up RHEA:73547: UTP(in) + GTP(out) = UTP(out) + GTP(in)
